Relations of Homo sapiens CHRND in Comparative Toxicogenomics Database, through Pathway Commons
Gene-to-gene relations here were derived automatically, often by joining two papers through a shared chemical. They need not mean that one gene acts on the other.

CHRND has its state changed by ACHE [PMID 16931985, 22240983, 22461452, 22542756]; ALB [PMID 16931985, 22461452, 26902639, 31362050]; BCHE [PMID 16931985, 22461452, 23178380]; BDNF [PMID 16931985, 22461452, 30200437]; CHD8 [PMID 16931985, 22461452, 34259569]; MTHFR [PMID 16931985, 22461452]; PON1 [PMID 16931985, 21329748, 21807078, 22414384, 22461452, 31981688]; SLURP1 [PMID 16931985, 22461452, 24365495].
CHRND is affected by 4,4'-sulfonyldiphenol [PMID 33476716]; Licochalcone B [PMID 33647349]; N-methyl-4-phenylpyridinium [PMID 24810058]; Resveratrol [PMID 23557933]; acetylcholine [PMID 16931985]; benzo[a]pyrene [PMID 27901495]; bisphenol A [PMID 31601247]; bisphenol F [PMID 33476716]; cyclosporin A [PMID 27989131]; diazinon [PMID 22964155]; paracetamol [PMID 22230336, 26690555]; silicon dioxide [PMID 25895662]; tris(2-butoxyethyl) phosphate [PMID 29024780]; valproic acid [PMID 29154799].
CHRND is in a complex with CHRNA1; CHRNB1; CHRNE; CHRNG.